Phosphorus, Dietary
Homo sapiens, Comparative Toxicogenomics Database, MeSH D016226

Phosphorus, Dietary results in increased expression of protein:
- FGF23 (PMID 15613425)
